Pathway: molybdopterin biosynthesis
Organism: Saccharolobus solfataricus (strain ATCC 35092 / DSM 1617 / JCM 11322 / P2) (Sulfolobus solfataricus)

Class: Cofactor biosynthesis

Member: Probable GTP 3',8-cyclase, gene moaA (SSO0362), UniProt Q980F0, EC 4.1.99.22
  GTP + AH2 + S-adenosyl-L-methionine = (8S)-3',8-cyclo-7,8-dihydroguanosine 5'-triphosphate + 5'-deoxyadenosine + L-methionine + A + H(+) [RHEA:49576]
  Cofactors: [4Fe-4S] cluster
  Evidence for the pathway: by sequence model
Member: Probable cyclic pyranopterin monophosphate synthase, gene moaC (SSO0770), UniProt Q9UXF7, EC 4.6.1.17
  (8S)-3',8-cyclo-7,8-dihydroguanosine 5'-triphosphate = cyclic pyranopterin phosphate + diphosphate [RHEA:49580]
  Function: Catalyzes the conversion of (8S)-3',8-cyclo-7,8-dihydroguanosine 5'-triphosphate to cyclic pyranopterin monophosphate (cPMP).
  Evidence for the pathway: by sequence model
